SLC9A8 (Homo sapiens): relations recorded in Recon X
The pairs below are inferred automatically from reactions and complexes. Any citations are for those, not for the pair itself.

SLC9A8 catalyses a step that follows the step catalysed by ATP1A1 [PMID 8833915, 9159180, 10456317, 11279194, 15522866]; ATP1A2 [PMID 8833915, 9159180, 10456317, 11279194, 15522866]; ATP1A3 [PMID 8833915, 9159180, 10456317, 11279194, 15522866]; ATP1A4 [PMID 8833915, 9159180, 10456317, 11279194, 15522866]; ATP1B1 [PMID 8833915, 9159180, 10456317, 11279194, 15522866]; ATP1B2 [PMID 8833915, 9159180, 10456317, 11279194, 15522866]; ATP1B3 [PMID 8833915, 9159180, 10456317, 11279194, 15522866]; ATP1B4 [PMID 8833915, 9159180, 10456317, 11279194, 15522866]; ATP4A [PMID 2160952, 7900835, 11279194, 15522866]; ATP4B [PMID 2160952, 7900835, 11279194, 15522866]; CLTRN [PMID 11279194, 15522866, 15632147, 18195088, 18400692, 19184091 and 1 more]; RRM1 [PMID 1324004, 2206910, 11279194, 12719981, 14722772, 15166008 and 4 more]; RRM2 [PMID 1324004, 2206910, 11279194, 12719981, 14722772, 15166008 and 4 more]; RRM2B [PMID 1324004, 2206910, 11279194, 12719981, 14722772, 15166008 and 4 more]; SLC10A2 [PMID 6469982, 7592981, 8132774, 9109432, 11279194, 12486725 and 5 more]; SLC12A1 [PMID 7629105, 8640224, 10617769, 11279194, 12657561, 12739168 and 1 more]; SLC12A3 [PMID 8528245, 8670281, 8812482, 11279194, 12739168, 15522866]; SLC12A4 [PMID 8663127, 10187864, 10347194, 10600773, 11279194, 12657561 and 3 more]; SLC12A5 [PMID 8663127, 10187864, 10347194, 10600773, 11279194, 12657561 and 3 more]; SLC12A6 [PMID 8663127, 10187864, 10347194, 10600773, 11279194, 12657561 and 3 more]; SLC12A7 [PMID 8663127, 10187864, 10347194, 10600773, 11279194, 12657561 and 3 more]; SLC13A1 [PMID 10535998, 10811962, 11161786, 11279194, 15522866, 15607730]; SLC13A2 [PMID 8946005, 8967342, 11279194, 12177002, 12445824, 15522866]; SLC13A3 [PMID 10099705, 10794676, 11279194, 15522866]; SLC13A4 [PMID 10535998, 11161786, 11279194, 15522866, 15607730].
SLC9A8 catalyses a step that follows the step catalysed by SLC13A5 [PMID 8946005, 8967342, 11279194, 12177002, 12445824, 15522866]; SLC17A1 [PMID 2078500, 8288239, 8302848, 8327470, 8815811, 10198426 and 12 more]; SLC17A2 [PMID 8815811, 11279194, 12750889, 12759754, 12811560, 15522866]; SLC17A3 [PMID 8815811, 11279194, 12750889, 12759754, 12811560, 15522866]; SLC17A4 [PMID 8815811, 11279194, 12750889, 12759754, 12811560, 15522866]; SLC1A1 [PMID 7521911, 7791878, 7859077, 9108121, 11242046, 11279194 and 4 more]; SLC1A2 [PMID 7521911, 7791878, 7859077, 9108121, 11242046, 11279194 and 4 more]; SLC1A4 [PMID 11279194, 11824937, 14502423, 14530974, 15522866]; SLC1A5 [PMID 11279194, 14530974, 15522866]; SLC1A6 [PMID 7521911, 7791878, 7859077, 9108121, 11242046, 11279194 and 4 more]; SLC1A7 [PMID 7521911, 7791878, 7859077, 9108121, 11242046, 11279194 and 4 more]; SLC20A1 [PMID 2078500, 8288239, 8302848, 8327470, 8815811, 10198426 and 12 more]; SLC22A5 [PMID 9685390, 9706223, 10072434, 10559218, 10747860, 10891391 and 12 more]; SLC23A1 [PMID 10471399, 10556483, 10556521, 10631088, 11279194, 11396616 and 4 more]; SLC24A2 [PMID 9478004, 9856482, 10484410, 10662833, 11279194, 11294880 and 5 more]; SLC24A3 [PMID 9478004, 9856482, 10484410, 10662833, 11279194, 11294880 and 5 more]; SLC25A20 [PMID 10823827, 11279194, 15522866]; SLC27A2 [PMID 10479480, 11279194, 12856180, 15522816, 15522866]; SLC27A3 [PMID 9878842, 11279194, 12856180, 15522816, 15522866]; SLC27A4 [PMID 9878842, 11279194, 12856180, 15522816, 15522866]; SLC27A5 [PMID 10479480, 11279194, 12856180, 15522816, 15522866]; SLC28A2 [PMID 9435697, 9647364, 10455109, 11279194, 12856181, 15522866 and 7 more]; SLC28A3 [PMID 9647364, 11032837, 11279194, 12856181, 15522866, 16265592 and 6 more]; SLC34A2 [PMID 2078500, 8288239, 8302848, 8327470, 8815811, 10198426 and 12 more]; SLC34A3 [PMID 2078500, 8288239, 8302848, 8327470, 8815811, 10198426 and 12 more].
SLC9A8 catalyses a step that follows the step catalysed by SLC38A1 [PMID 1348489, 1376926, 7534987, 8954799, 10391915, 10747860 and 11 more]; SLC38A2 [PMID 1348489, 7534987, 8954799, 10747860, 10891391, 10930503 and 11 more]; SLC38A3 [PMID 10823827, 11243884, 11279194, 12845534, 15522866, 18195088]; SLC38A4 [PMID 1348489, 1376926, 7534987, 8954799, 10391915, 10747860 and 11 more]; SLC38A5 [PMID 10823827, 11243884, 11279194, 12845534, 15522866, 18195088]; SLC3A1 [PMID 11279194, 14770310, 15522866]; SLC3A2 [PMID 1348489, 1376926, 7534987, 8954799, 9878049, 10391915 and 13 more]; SLC4A10 [PMID 10362779, 11279194, 14722772, 15522866, 18319254]; SLC4A7 [PMID 10993873, 11279194, 11875267, 14722772, 15522866]; SLC4A8 [PMID 10362779, 11279194, 14722772, 15522866, 18319254]; SLC5A1 [PMID 1372904, 1415574, 2490366, 7537337, 7789985, 8063771 and 21 more]; SLC5A10 [PMID 1372904, 1415574, 7537337, 7789985, 8282810, 11133510 and 6 more]; SLC5A11 [PMID 1372904, 7537337, 7789985, 8626564, 11279194, 12039040 and 5 more]; SLC5A12 [PMID 1372904, 1415574, 7537337, 7789985, 8282810, 11133510 and 6 more]; SLC5A2 [PMID 1372904, 1415574, 7537337, 7789985, 8282810, 11133510 and 10 more]; SLC5A3 [PMID 1372904, 1415574, 2490366, 7537337, 7789985, 8063771 and 16 more]; SLC5A5 [PMID 1372904, 2490366, 7537337, 7789985, 8063771, 8559252 and 11 more]; SLC5A7 [PMID 11027560, 11068039, 11279194, 12675135, 15522866]; SLC5A9 [PMID 1372904, 1415574, 7537337, 7789985, 8282810, 11133510 and 10 more]; SLC6A1 [PMID 2387399, 7874447, 10973981, 11279194, 12719981, 15522866 and 1 more]; SLC6A11 [PMID 2387399, 7874447, 7945388, 10973981, 11279194, 12719981 and 3 more]; SLC6A12 [PMID 7589472, 7945388, 10358010, 11279194, 12719981, 12889669 and 1 more]; SLC6A13 [PMID 2387399, 7874447, 10973981, 11279194, 12719981, 15522866 and 1 more]; SLC6A14 [PMID 1348489, 1376926, 7534987, 8954799, 10391915, 10446133 and 16 more]; SLC6A2 [PMID 2008212, 10684912, 11279194, 12719981, 15522866].
SLC9A8 catalyses a step that follows the step catalysed by SLC6A20 [PMID 11279194, 15522866, 15632147, 18195088, 18400692, 19184091 and 1 more]; SLC6A3 [PMID 10889531, 11279194, 12719981, 15522866]; SLC6A4 [PMID 7681602, 11279194, 12719981, 15522866, 17506858, 17726476]; SLC6A5 [PMID 8183239, 9845349, 11279194, 12719981, 15522866, 16751771]; SLC6A6 [PMID 1324004, 2206910, 8010975, 11279194, 12719981, 15166008 and 4 more]; SLC6A7 [PMID 7651355, 7945388, 11279194, 12719981, 12889669, 15522866]; SLC6A8 [PMID 7945388, 11279194, 12719981, 12889669, 15522866]; SLC7A1 [PMID 1348489, 1376926, 7534987, 8954799, 10391915, 10747860 and 11 more]; SLC7A2 [PMID 1348489, 1376926, 7534987, 8954799, 10391915, 10747860 and 11 more]; SLC7A3 [PMID 1348489, 1376926, 7534987, 8954799, 10391915, 10747860 and 11 more]; SLC7A5 [PMID 11279194, 14770309, 14770310, 15522866]; SLC7A6 [PMID 9878049, 10903140, 11279194, 11546643, 14770309, 14770310 and 2 more]; SLC7A7 [PMID 9878049, 10903140, 11279194, 11546643, 14770310, 15522866 and 1 more]; SLC7A9 [PMID 11279194, 12811560, 15522866]; SLC8A2 [PMID 1374913, 2484986, 8021246, 11279194, 12406570, 15522866 and 2 more]; SLC9A1 [PMID 2536298, 2581505, 7631746, 7759094, 8199403, 8595899 and 6 more]; SLC9A2 [PMID 2536298, 2581505, 7631746, 7759094, 8199403, 8595899 and 6 more]; SLC9A3 [PMID 2536298, 2581505, 7631746, 7759094, 8199403, 8595899 and 6 more]; SLC9A4 [PMID 2536298, 2581505, 7631746, 7759094, 8199403, 8595899 and 6 more].
SLC9A8 catalyses a step that precedes the step catalysed by ATP1A1 [PMID 8833915, 9159180, 10456317, 11279194, 15522866]; ATP1A2 [PMID 8833915, 9159180, 10456317, 11279194, 15522866]; ATP1A3 [PMID 8833915, 9159180, 10456317, 11279194, 15522866]; ATP1A4 [PMID 8833915, 9159180, 10456317, 11279194, 15522866]; ATP1B1 [PMID 8833915, 9159180, 10456317, 11279194, 15522866]; ATP1B2 [PMID 8833915, 9159180, 10456317, 11279194, 15522866]; ATP1B3 [PMID 8833915, 9159180, 10456317, 11279194, 15522866]; ATP1B4 [PMID 8833915, 9159180, 10456317, 11279194, 15522866]; SLC12A1 [PMID 7629105, 8640224, 10617769, 11279194, 12657561, 12739168 and 1 more]; SLC12A4 [PMID 8663127, 10187864, 10347194, 10600773, 11279194, 12657561 and 3 more]; SLC12A5 [PMID 8663127, 10187864, 10347194, 10600773, 11279194, 12657561 and 3 more]; SLC12A6 [PMID 8663127, 10187864, 10347194, 10600773, 11279194, 12657561 and 3 more]; SLC12A7 [PMID 8663127, 10187864, 10347194, 10600773, 11279194, 12657561 and 3 more]; SLC13A1 [PMID 10811962, 11161786, 11279194, 15522866]; SLC13A2 [PMID 8946005, 8967342, 11279194, 12177002, 12445824, 15522866]; SLC13A3 [PMID 10099705, 10794676, 11279194, 15522866]; SLC13A4 [PMID 10535998, 11279194, 15522866, 15607730]; SLC13A5 [PMID 8946005, 8967342, 11279194, 12177002, 12445824, 15522866]; SLC17A1 [PMID 8815811, 11279194, 12750889, 12759754, 12811560, 15522866]; SLC17A2 [PMID 8815811, 11279194, 12750889, 12759754, 12811560, 15522866]; SLC17A3 [PMID 8815811, 11279194, 12750889, 12759754, 12811560, 15522866]; SLC17A4 [PMID 8815811, 11279194, 12750889, 12759754, 12811560, 15522866]; SLC1A1 [PMID 11279194, 14530974, 15522866]; SLC1A2 [PMID 11279194, 14530974, 15522866]; SLC1A6 [PMID 11279194, 14530974, 15522866].
SLC9A8 catalyses a step that precedes the step catalysed by SLC1A7 [PMID 11279194, 14530974, 15522866]; SLC20A1 [PMID 8815811, 11279194, 12750889, 12759754, 12811560, 15522866]; SLC23A1 [PMID 10471399, 10556483, 10556521, 10631088, 11279194, 15522866 and 1 more]; SLC24A2 [PMID 9478004, 10484410, 10662833, 11279194, 11294880, 12379639 and 2 more]; SLC24A3 [PMID 9478004, 10484410, 10662833, 11279194, 11294880, 12379639 and 2 more]; SLC27A2 [PMID 10479480, 11279194, 12856180, 15522816, 15522866]; SLC27A3 [PMID 9878842, 11279194, 12856180, 15522816, 15522866]; SLC27A4 [PMID 9878842, 11279194, 12856180, 15522816, 15522866]; SLC27A5 [PMID 10479480, 11279194, 12856180, 15522816, 15522866]; SLC34A2 [PMID 8815811, 11279194, 12750889, 12759754, 12811560, 15522866]; SLC34A3 [PMID 8815811, 11279194, 12750889, 12759754, 12811560, 15522866]; SLC38A3 [PMID 10823827, 11279194, 12845534, 15522866, 18195088]; SLC38A5 [PMID 10823827, 11279194, 12845534, 15522866, 18195088]; SLC4A10 [PMID 11279194, 14722772, 15522866]; SLC4A7 [PMID 10993873, 11279194, 11875267, 14722772, 15522866]; SLC4A8 [PMID 11279194, 14722772, 15522866]; SLC5A1 [PMID 1372904, 2490366, 7537337, 7789985, 8063771, 8559252 and 10 more]; SLC5A10 [PMID 1372904, 1415574, 7537337, 7789985, 8282810, 11133510 and 5 more]; SLC5A11 [PMID 1372904, 7537337, 7789985, 11279194, 12039040, 12133831 and 3 more]; SLC5A12 [PMID 1372904, 1415574, 7537337, 7789985, 8282810, 11133510 and 5 more]; SLC5A2 [PMID 1372904, 1415574, 7537337, 7789985, 8282810, 11133510 and 5 more]; SLC5A3 [PMID 1372904, 1415574, 2490366, 7537337, 7789985, 8063771 and 16 more]; SLC5A5 [PMID 1372904, 2490366, 7537337, 7789985, 8063771, 8559252 and 10 more]; SLC5A7 [PMID 11027560, 11068039, 11279194, 12675135, 15522866]; SLC5A9 [PMID 1372904, 1415574, 7537337, 7789985, 8282810, 11133510 and 6 more].
SLC9A8 catalyses a step that precedes the step catalysed by SLC6A1 [PMID 11279194, 12719981, 15522866]; SLC6A11 [PMID 11279194, 12719981, 15522866]; SLC6A12 [PMID 11279194, 12719981, 15522866]; SLC6A13 [PMID 11279194, 12719981, 15522866]; SLC6A2 [PMID 11279194, 12719981, 15522866]; SLC6A3 [PMID 11279194, 12719981, 15522866]; SLC6A4 [PMID 11279194, 12719981, 15522866]; SLC6A5 [PMID 11279194, 12719981, 15522866]; SLC6A6 [PMID 8010975, 11279194, 12719981, 15522866]; SLC6A7 [PMID 11279194, 12719981, 15522866]; SLC6A8 [PMID 11279194, 12719981, 15522866]; SLC8A2 [PMID 2484986, 11279194, 12406570, 15522866]; SLC9A1 [PMID 2536298, 2581505, 7631746, 7759094, 8199403, 8595899 and 5 more]; SLC9A2 [PMID 2536298, 2581505, 7631746, 7759094, 8199403, 8595899 and 5 more]; SLC9A3 [PMID 2536298, 2581505, 7631746, 7759094, 8199403, 8595899 and 5 more]; SLC9A4 [PMID 2536298, 2581505, 7631746, 7759094, 8199403, 8595899 and 5 more].
SLC9A8 controls transport of the chemical Sodium [PMID 11279194, 15522866]; potassium(1+) [PMID 11279194, 15522866].